Pathway figure: MiRNAs regulating glycolysis in HCC
Paper: Deciphering the multifaceted role of microRNAs in hepatocellular carcinoma: Integrating literature review and bioinformatics analysis for therapeutic insights. Fereshteh Rahdan, et al. Heliyon. 2024 Oct 30;10(20). PMC11532857, F6
Candidate Homo sapiens genes, from OCR of the figure and alias matching: NDUFA13, PTEN, MTOR, HK2, LDHA

Caption: Role of miRNAs regulating glycolysis in HCC. A. Tumor cells use glucose as their metabolic source to meet their biosynthetic and bioenergetic needs. By inactivating pyruvate dehydrogenase and increasing the expression of lactate dehydrogenase A, pyruvate is converted to lactate, and lactate increases to a large level. Increased levels of lactate become the main energy fuel in tumors.B.The increase of miR-3662 levels by directly targeting the hypoxia-inducible factor 1α (HIF-1α) by inhibiting the activation of ERK and JNK signaling pathways and by reducing lactate production and reducing the Warburg effect inhibits coagulation in cancer cells. Increasing the level of miR-183-5p by reducing the expression of the PTEN gene in the Akt, p-Akt, and mTOR pathway and increasing the expression of PKM2, HK2, LDHA, GLUT1 genes with lactate production leads to an increase in glycolysis in HCC cells
